Enzyme: hssS
Organism: Staphylococcus aureus
Source: iPTMnet
Note: the organism is that of the substrates

Substrates (phosphorylation sites) (1):
- hssS: H249 (UniProt); PMID 17635909
